Caption: Simple scheme of photosynthetic energy-metabolite supply for isoprene synthesis and processes inducing oscillations in photosynthesis and isoprene emission. Photosynthesis is the largest sink for ATP provided by photophosphorylation and for NADPH produced through photosynthetic electron transport. Oscillations in photosynthesis are thought to occur due to feedback inhibition resulting from limited recycling of Pi that is incorporated both in the main photosynthetic intermediate as well as triose phosphates (AC pool) and is also needed for ATP synthesis. When Pi levels drop because processes downstream of immediate CO2 fixation releasing Pi, starch, and sucrose synthesis, cannot keep up with Pi consumption, ATP production becomes inhibited, in turn inhibiting regeneration of (; ; ). Overenergization of thylakoids further feedback inhibits the entire photosynthetic electron transport chain (visible in enhanced fluorescence during oscillations, e.g. ), resulting in inhibition of NADPH and formation. Although the chloroplastic pathway relies on a relatively small part of photosynthetic electron transport, two key enzymes, synthase responsible for formation and reductase responsible for the immediate isoprene substrate formation, can accept electrons directly from reduced (). Thus, fluctuations in the rate of generation of reductive equivalents can lead to oscillatory changes in and pool sizes, resulting in oscillations in isoprene emission as demonstrated in this study. In principle, oscillations in isoprene emission can also result from oscillations in ATP and upstream carbon substrates through changes in pool size, but given the extensive pools in these experiments with partially fosmidomycin-inhibited leaves (–) and in noninhibited leaves (; see for estimation of pool sizes under conditions shown here; ), a direct induction of oscillations by ATP concentration seems unlikely.
Paper: Spectacular Oscillations in Plant Isoprene Emission under Transient Conditions Explain the Enigmatic CO2 Response. Bahtijor Rasulov, et al. Plant Physiol. 2016 Dec;172(4):2275-2285. PMC5129709, F9
Pathway figure: Simple scheme of photosynthetic energy-metabolite supply for isoprene synthesis and processes inducing oscillations in photosynthesis and isoprene emission
